Pathway: protein lipoylation via endogenous pathway
Organism: Plasmodium knowlesi (strain H)

Class: Protein modification

Sub-pathway: protein N(6)-(lipoyl)lysine from octanoyl-[acyl-carrier-protein]
Step 2 of 2: Lipoyl synthase, apicoplast, gene lipA, UniProt B3L8F2, EC 2.8.1.8
  [[Fe-S] cluster scaffold protein carrying a second [4Fe-4S](2+) cluster] + N(6)-octanoyl-L-lysyl-[protein] + 2 oxidized [2Fe-2S]-[ferredoxin] + 2 S-adenosyl-L-methionine + 4 H(+) = [[Fe-S] cluster scaffold protein] + N(6)-[(R)-dihydrolipoyl]-L-lysyl-[protein] + 4 Fe(3+) + 2 hydrogen sulfide + 2 5'-deoxyadenosine + 2 L-methionine + 2 reduced [2Fe-2S]-[ferredoxin] [RHEA:16585]
  Cofactors: [4Fe-4S] cluster
  Location: Plastid, apicoplast
  Function: Catalyzes the radical-mediated insertion of two sulfur atoms into the C-6 and C-8 positions of the octanoyl moiety bound to the lipoyl domains of lipoate-dependent enzymes, thereby converting the octanoylated domains into lipoylated derivatives.
  Evidence for the pathway: by sequence model
